MNXR117761: 5'-(N(7)-methyl 5'-triphosphoguanosine)-[mRNA] diphosphatase

Reaction: a 5'-(N7-methyl 5'-triphosphoguanosine)-(ribonucleotide)-[mRNA] (MNXM1104795) + H2O (WATER) = a diphospho-5'-ribonucleotide-[mRNA] (MNXM1133912) + N(7)-methyl-GMP (MNXM1314) + 2 H(+) (MNXM1)
Mass and charge balanced.
Compounds:
- a 5'-(N7-methyl 5'-triphosphoguanosine)-(ribonucleotide)-[mRNA] (MNXM1104795; metacycM:m7G5-pppR-mRNAs), C16H22N5O20P4*2, charge -3, SMILES [*]OP(=O)([O-])O[C@H]1[C@@H](O)[C@H]([*])O[C@@H]1COP(=O)([O-])OP(=O)([O-])OP(=O)([O-])OC[C@H]1O[C@@H](N2C=[N+](C)C3=C2N=C(N)NC3=O)[C@H](O)[C@@H]1O
- H2O (WATER; mnx:WATER), H2O, charge 0, SMILES [H]O[H]
- a diphospho-5'-ribonucleotide-[mRNA] (MNXM1133912; metacycM:5-pp-Ribonuc-mRNA), C5H7O13P3*2, charge -4, SMILES [*]OP(=O)([O-])O[C@H]1[C@@H](O)[C@H]([*])O[C@@H]1COP(=O)([O-])OP(=O)([O-])[O-]
- N(7)-methyl-GMP (MNXM1314; chebi:58285), C11H15N5O8P, charge -1, SMILES C[N+]1=CN([C@@H]2O[C@H](COP(=O)([O-])[O-])[C@@H](O)[C@H]2O)C2=C1C(=O)NC(N)=N2
- H(+) (MNXM1; mnx:PROTON), H, charge 1, SMILES [H+]
EC numbers: 3.6.1.59 (5'-(N(7)-methyl 5'-triphosphoguanosine)-[mRNA] diphosphatase)

The same reaction in each source database:
- MetaCyc RXN-12826: a 5'-(N7-methyl 5'-triphosphoguanosine)-(ribonucleotide)-[mRNA] + H2O => N7-methylguanosine 5'-phosphate + a diphospho-5'-ribonucleotide-[mRNA] + 2 H+
